citramalate lyase
Rhea reaction RHEA:15545

Enzyme classification: EC 4.1.3.22, citramalate lyase
Equation: (3S)-citramalate = acetate + pyruvate
Left side:
- (3S)-citramalate [L-citramalate(2−)]: CHEBI:30936; formula C5H6O5, charge -2; SMILES C[C@](O)(CC(=O)[O-])C(=O)[O-]
Right side:
- acetate: CHEBI:30089; formula C2H3O2, charge -1; SMILES CC(=O)[O-]
- pyruvate: CHEBI:15361; formula C3H3O3, charge -1; SMILES CC(=O)C(=O)[O-]
Reaction SMILES (left to right): C[C@](O)(CC(=O)[O-])C(=O)[O-]>>CC(=O)[O-].CC(=O)C(=O)[O-]
Status: approved, chemically balanced.
Gene Ontology function: GO:0047776 citramalate lyase activity
Cross-references: MetaCyc CITRAMALATE-LYASE-RXN; KEGG R00325
Comment: Reference: Substrate stereochemistry of the cleavage reaction in citramalate lyase Buckel, W.; Bobi, A.; Biochem. Soc. Trans. 3, 924-926 (1975)

Literature: PMID:16342929
